E3 ubiquitin-protein ligase RNF183
KEGG ortholog K22157
Symbol: RNF183
EC: 2.3.2.31

[Functional classification]
KEGG Orthology (KO) > Brite Hierarchies > Protein families: genetic information processing > Ubiquitin system
Enzymes > 2. Transferases > 2.3  Acyltransferases > 2.3.2  Aminoacyltransferases > 2.3.2.31  RBR-type E3 ubiquitin transferase
Ubiquitin system > Ubiquitin ligases (E3) > Single Ring-finger type E3 > RBR proteins

[Genes in model organisms]
Homo sapiens (human): RNF183
Mus musculus (house mouse): Rnf183
Rattus norvegicus (rat): Rnf183

[References]
Maxfield KE et al. Comprehensive functional characterization of cancer-testis antigens defines obligate participation in multiple hallmarks of cancer. Nat Commun 6:8840 (2015) PMID:26567849
